Possible Homo sapiens genes, matched automatically to the figure's text: FUT8, POFUT1, POFUT2, POFUT3, POFUT4, FUT5, FUT9, FUT4, FUT1, FUT2, FUT3, FUT7, FUT6, SLC35C1, EGF

Caption: a, Free l-fucose (LF; red triangle), derived from exogenous (dietary) uptake or endogenous (recycled glycoprotein) sources, enters cells primarily via GLUT1-mediated transport or macropinocytosis. Intracellular LF can be salvaged through phosphorylation by fucokinase (FUK) and activation by guanosine diphosphate (GDP)-fucose pyrophosphorylase (GFPP) to generate GDP-fucose. Alternatively, GDP-fucose can be synthesized de novo from GDP-mannose (green oval and circle) via the sequential action of GDP-mannose 4,6-dehydratase (GMD) and GDP-4-keto-6-deoxymannose 3,5-epimerase-4-reductase (FX). GDP-fucose is transported into the endoplasmic reticulum (ER) and Golgi apparatus via solute carrier family 35 member C1 (SLC35C1) and SLC35C2 transporters, where it serves as the fucose donor for protein fucosylation. In the ER, fucosylation is mediated by protein O-fucosyltransferase 1 (POFUT1) and POFUT2, which modify epidermal growth factor (EGF) repeats and thrombospondin type I repeats (TSRs), respectively. In addition, FUT10 and FUT11 have recently been found to mediate fucosylation in the ER as well. In the Golgi, fucosylation of N-glycans is catalysed by a family of fucosyltransferases (FUT1–FUT11), each with distinct glycan linkage specificities, whereas FUT8 mediates core fucosylation of N-glycans. Conjugated fucosylated proteins may be secreted, recycled or presented on the cell surface, where they participate in diverse biological processes. b, Fucose can be conjugated into glycan branched structures in different orientations: α1–2, α1–3, α1–4 and α1–6, wherein fucose will be conjugated to N-acetylglucosamine (GlcNAc; blue square) or galactose (yellow circle) at core or terminal positions along the N-glycan or O-glycan oligosaccharide by the action of FUTs. N-Glycans are covalently attached to peptides at asparagine (N) residues, whereas O-glycans modify peptides by attaching to serine or threonine (S/T) residues, starting with a GlcNAcβ1-N linkage and subsequent monosaccharide addition. Additionally, fucose can be directly conjugated onto S/T residues by POFUT enzymes: in EGF-like repeats by POFUT1, in TSRs by POFUT2, and to the N terminus of elastin microfibril interface (EMI) domains by POFUT3 and POFUT4. FUCA, α-l-fucosidase; Neu5Ac, N-acetylneuraminic acid. Part b is adapted from ref. 153 under a Creative Commons licence CC BY 4.0
Paper: l-Fucose: a dietary sugar with multifaceted potential in the biology and therapy of cancer. Amirreza Bitaraf, et al. Nat Rev Cancer. 2026 Apr;26(4). PMC13131010, F1
Pathway figure: Fucosylation pathways
